# GGCX
Type: protein
Organism: Homo sapiens
Identifier: P38435
Protein name: Vitamin K-dependent gamma-carboxylase

Curated causal relations that act on it:
CALU (Calumenin) down-regulates the activity of GGCX by binding.
  Evidence (PMID 15075329; Rattus norvegicus, liver): Results are presented that demonstrate that the endoplasmic reticulum chaperone protein calumenin is associated with gamma-carboxylase and inhibits its activity.